MNXR206001: reaction in the MetaNetX namespace

Reaction: losartan (MNXM1108372) + H(+) (MNXM1) + O2 (MNXM735438) + NADPH (MNXM738702) = Losartan-M1 (MNXM1560665) + NADP(+) (MNXM5) + H2O (WATER)
Mass and charge balanced.

The same reaction in each source database:
- VMH LSTNM1hr: O2 + h + Nicotinamide adenine dinucleotide phosphate - reduced + Losartan => Water + Nicotinamide adenine dinucleotide phosphate + Losartan-M1
